Organism: Thermotogales
Source: RegPrecise 3
Regulator type: Transcription factor
Regulation mode: repressor
Genomes: Thermotoga maritima MSB8 (6 genes); Thermotoga neapolitana DSM 4359 (6 genes); Thermotoga petrophila RKU-1 (6 genes); Thermotoga naphthophila RKU-10 (6 genes)
Most common sites: GTTGGTTAGTAAATGAAAACAAA, GTTGGTTAGTTAACGATAACAAA

Regulated gene orthologs, most conserved first:
- iolR (Regulator of myo-inositol utilization InoR, ROK family): 4 of 4 genomes (TM0411, CTN_0258, Tpet_0509, Tnap_0203)
- iolM (Inosose dehydrogenase): 4 of 4 genomes (TM0412, CTN_0257, Tpet_0508, Tnap_0204)
- iolN (Keto-inosose hydrolase): 4 of 4 genomes (TM0413, CTN_0256, Tpet_0507, Tnap_0205)
- iolG (Myo-inositol 2-dehydrogenase 1 (EC 1.1.1.18)): 4 of 4 genomes (TM0414, CTN_0255, Tpet_0506, Tnap_0206)
- iolK (Novel inositol-related kinase, PfkB family (EC 2.7.1.12)): 4 of 4 genomes (TM0415, CTN_0254, Tpet_0505, Tnap_0207)
- iolO (5-keto-L-gluconate epimerase): 4 of 4 genomes (TM0416, CTN_0253, Tpet_0504, Tnap_0208)

Regulog: IolR - Thermotogales
Biological process: Inositol utilization
Regulator family: ROK
